purine-nucleoside phosphorylase
Rhea reaction RHEA:27738

Enzyme classification: EC 2.4.2.1, purine-nucleoside phosphorylase
Equation: 2'-deoxyguanosine + phosphate = 2-deoxy-alpha-D-ribose 1-phosphate + guanine
Participants:
- 2'-deoxyguanosine: CHEBI:17172; formula C10H13N5O4, charge 0; SMILES Nc1nc2c(ncn2[C@H]2C[C@H](O)[C@@H](CO)O2)c(=O)[nH]1
- phosphate [hydrogenphosphate]: CHEBI:43474; formula HO4P, charge -2; SMILES O=P([O-])([O-])O
- 2-deoxy-alpha-D-ribose 1-phosphate [2-deoxy-α-D-ribose 1-phosphate(2−)]: CHEBI:57259; formula C5H9O7P, charge -2; SMILES O=P([O-])([O-])O[C@@H]1C[C@H](O)[C@@H](CO)O1
- guanine: CHEBI:16235; formula C5H5N5O, charge 0; SMILES Nc1nc2[nH]cnc2c(=O)[nH]1
Reaction SMILES (left to right): NC1=NC2=C(N=CN2[C@H]2C[C@H](O)[C@@H](CO)O2)C(=O)N1.O=P([O-])([O-])O>>O=P([O-])([O-])O[C@@H]1C[C@H](O)[C@@H](CO)O1.NC1=NC2=C(N=CN2)C(=O)N1
Status: approved, chemically balanced.
Cross-references: EcoCyc DEOXYGUANPHOSPHOR-RXN; MetaCyc DEOXYGUANPHOSPHOR-RXN; KEGG R01969
Specific form of: a purine 2'-deoxy-D-ribonucleoside + phosphate = a purine nucleobase + 2-deoxy-alpha-D-ribose 1-phosphate (RHEA:36431)

Enzymes curated in Swiss-Prot (10 proteins, 10 organisms):
- Anopheles gambiae (African malaria mosquito): pnp, Purine nucleoside phosphorylase (A4Q998; experimental; PMID:17918964)
- Escherichia coli (strain K12): deoD, Purine nucleoside phosphorylase DeoD-type (P0ABP8; experimental; PMID:235429)
- Plasmodium falciparum: PNP, Purine nucleoside phosphorylase (Q8T9Z7; experimental; PMID:11707439)
- Plasmodium falciparum (isolate 3D7): PNP, Purine nucleoside phosphorylase (Q8I3X4; experimental; PMID:19575810)
- Plasmodium vivax (strain Salvador I): PNP, Purine nucleoside phosphorylase (A5K9M4; experimental; PMID:19575810)
- Salmonella typhimurium (strain LT2 / SGSC1412 / ATCC 700720): deoD, Purine nucleoside phosphorylase DeoD-type (Q8ZJV7; experimental; PMID:235429)
- Bos taurus (Bovine): PNP, Purine nucleoside phosphorylase (P55859; by similarity)
- Homo sapiens (Human): PNP, Purine nucleoside phosphorylase (P00491; by similarity)
- Mus musculus (Mouse): Pnp, Purine nucleoside phosphorylase (P23492; curator inference; PMID:10859343)
- Rattus norvegicus (Rat): Pnp, Purine nucleoside phosphorylase (P85973; by similarity)

Literature: PMID:19575810, PMID:17918964, PMID:235429, PMID:11707439
